Organism: Homo sapiens
Source: HGNC, functional category of intercellular communication
Parent category: secreted peptidase inhibitor

Members (17):
1. EPPIN, PI3, SLPI, WFDC1, WFDC10A, WFDC10B, WFDC11, WFDC12, WFDC13, WFDC2, WFDC3, WFDC5, WFDC6, WFDC8, WFDC9, WFIKKN1, WFIKKN2

Category: wap four disulfide core domain containing